Pathway: (R)-pantothenate biosynthesis
Organism: Listeria welshimeri serovar 6b (strain ATCC 35897 / DSM 20650 / CCUG 15529 / CIP 8149 / NCTC 11857 / SLCC 5334 / V8)

Class: Cofactor biosynthesis

Sub-pathway: (R)-pantoate from 3-methyl-2-oxobutanoate
Step 1 of 2: 3-methyl-2-oxobutanoate hydroxymethyltransferase, gene panB (lwe1921), UniProt A0AK07, EC 2.1.2.11
  (6R)-5,10-methylene-5,6,7,8-tetrahydrofolate + 3-methyl-2-oxobutanoate + H2O = 2-dehydropantoate + (6S)-5,6,7,8-tetrahydrofolate [RHEA:11824]
  Cofactors: Mg(2+)
  Location: Cytoplasm
  Function: Catalyzes the reversible reaction in which hydroxymethyl group from 5,10-methylenetetrahydrofolate is transferred onto alpha-ketoisovalerate to form ketopantoate.
  Evidence for the pathway: by sequence model

Sub-pathway: beta-alanine from L-aspartate
Step 1 of 1: Aspartate 1-decarboxylase, gene panD (lwe1919), UniProt A0AK05, EC 4.1.1.11
  L-aspartate + H(+) = beta-alanine + CO2 [RHEA:19497]
  Cofactors: pyruvate
  Location: Cytoplasm
  Function: Catalyzes the pyruvoyl-dependent decarboxylation of aspartate to produce beta-alanine.
  Evidence for the pathway: by sequence model

Sub-pathway: (R)-pantothenate from (R)-pantoate and beta-alanine
Step 1 of 1: Pantothenate synthetase, gene panC (lwe1920), UniProt A0AK06, EC 6.3.2.1
  (R)-pantoate + beta-alanine + ATP = (R)-pantothenate + AMP + diphosphate + H(+) [RHEA:10912]
  Location: Cytoplasm
  Evidence for the pathway: by sequence model
